Reaction: CMP + H(+) + a 1,2-diacyl-3-[3-(N-acetyl-alpha-D-neuraminyl)-beta-D-galactosyl]-sn-glycerol = CMP-N-acetyl-beta-neuraminate + 1,2-Diacyl-3-beta-D-galactosyl-sn-glycerol
Mass and charge balanced.
Compounds:
- CMP (MNXM1103302; chebi:60377), C9H12N3O8P, charge -2, SMILES NC1=NC(=O)N([C@@H]2O[C@H](COP(=O)([O-])[O-])[C@@H](O)[C@H]2O)C=C1
- H(+) (MNXM1; mnx:PROTON), H, charge 1, SMILES [H+]
- a 1,2-diacyl-3-[3-(N-acetyl-alpha-D-neuraminyl)-beta-D-galactosyl]-sn-glycerol (MNXM4938; chebi:57832), C22H32NO18*2, charge -1, SMILES [*]C(=O)OC[C@H](CO[C@@H]1O[C@H](CO)[C@H](O)[C@H](O[C@]2(C(=O)[O-])C[C@H](O)[C@@H](NC(C)=O)[C@H]([C@H](O)[C@H](O)CO)O2)[C@H]1O)OC([*])=O
- CMP-N-acetyl-beta-neuraminate (MNXM1103953; chebi:57812), C20H29N4O16P, charge -2, SMILES CC(=O)N[C@H]1[C@H]([C@H](O)[C@H](O)CO)O[C@](OP(=O)([O-])OC[C@H]2O[C@@H](N3C=CC(N)=NC3=O)[C@H](O)[C@@H]2O)(C(=O)[O-])C[C@@H]1O
- 1,2-Diacyl-3-beta-D-galactosyl-sn-glycerol (MNXM741360; keggC:C03692), C11H16O10*2, charge 0, SMILES [*]C(=O)OC[C@H](CO[C@@H]1O[C@H](CO)[C@H](O)[C@H](O)[C@H]1O)OC([*])=O

The same reaction in each source database:
- KEGG: CMP-N-acetylneuraminate + 1,2-Diacyl-3-beta-D-galactosyl-sn-glycerol <=> CMP + 1,2-Diacyl-3-[3-(alpha-D-N-acetylneuraminyl)-beta-D-galactosyl]-sn-glycerol

Names: CMP-N-acetylneuraminate:1,2-diacyl-3-beta-D-galactosyl-sn-glycerol N-acetylneuraminyltransferase; galactosyldiacylglycerol alpha-2,3-sialyltransferase
EC numbers: 2.4.3.5 (galactosyldiacylglycerol alpha-2,3-sialyltransferase)
Source identifiers: KEGG R03468
MetaNetX MNXR148177
